MNXR184563: reaction in the MetaNetX namespace

Reaction: a long-chain fatty acid (MNXM726854) + Reduced flavin (MNXM728242) + O2 (MNXM735438) = an omega-hydroxy fatty acid (MNXM729098) + Flavin (MNXM729101) + H2O (WATER)
Not balanced or not checked.
Compounds:
- a long-chain fatty acid (MNXM726854; metacycM:Long-Chain-Fatty-Acids), C13H24O2*, charge -1, SMILES [*]CCCCCCCCCCCCC(=O)[O-]
- Reduced flavin (MNXM728242; seedM:cpd21035), C12H11N4O2*, charge 0, SMILES [*]N1C2=CC(C)=C(C)C=C2NC2C(=O)NC(=O)N=C21
- O2 (MNXM735438; chebi:15379), O2, charge 0, SMILES O=O
- an omega-hydroxy fatty acid (MNXM729098; chebi:76307), C2H3O3*, charge -1, SMILES O=C([O-])[*]CO
- Flavin (MNXM729101; seedM:cpd11630), C12H9N4O2*, charge 0, SMILES [*]N1C2=CC(C)=C(C)C=C2N=C2C(=O)NC(=O)N=C21
- H2O (WATER; mnx:WATER), H2O, charge 0, SMILES [H]O[H]

The same reaction in each source database:
- ModelSEED rxn42360: O2 + Reduced flavin + Long-Chain-Fatty-Acids = H2O + Flavin + OMEGA-HYDROXY-FATTY-ACID
